MARK3 (MAP/microtubule affinity-regulating kinase 3)
Signalling relations curated in SPIKE. Organism: Homo sapiens.

Interacts with: ATP6V1C1 (Y2H) [PMID 16169070]; CPSF4 (IP) [PMID 16169070]; NOL11 (Y2H) [PMID 16169070, 17145710]; PNPLA2 (IP) [PMID 16169070]; IKBKB (IP) [PMID 17363905]; YWHAE (Y2H) [PMID 17145710]; YWHAG (Y2H) [PMID 15324660, 17145710, 17353931]; YWHAZ (Y2H) [PMID 15161933, 17145710]; YWHAB (Y2H) [PMID 15324660, 17145710, 17353931]; VPS11 (IP) [PMID 16169070]; TCEA2 (IP) [PMID 16169070]; TTR (IP) [PMID 16169070]; SFN (IP) [PMID 15778465, 16189514]; ASB13 (IP) [PMID 16169070]; ANKRD7 (IP) [PMID 16169070]; ATP6V0C (IP) [PMID 16169070]; SAAL1 (Y2H) [PMID 16169070, 17145710]; CHGB (IP) [PMID 16169070]; FANCF (IP) [PMID 16169070]; PMPCB (IP) [PMID 16169070]; YWHAQ (Y2H) [PMID 17145710, 17353931]; PKP2 [PMID 12941695]; IGKV1D-17 (Y2H) [PMID 16169070]; PRKCQ (IP) [PMID 17363905]